MAPK11 (Homo sapiens): relations recorded in PhosphoSitePlus

MAPK11 changes the state of EEF2K [PMID 12171600, 14709557, 15024086, 25670349]; MAPKAPK5 [PMID 9628874, 17254968, 18669648, 19690332, 20734105, 21983960 and 6 more]; SOD2 [PMID 23243068, 25578653, 27930699].
MAPK11 controls phosphorylation of ATF2 [PMID 7535770, 7737129, 7737130, 7824938, 7839144, 10085140 and 80 more]; ATF7 [PMID 18669648, 18950637, 19413330, 19651622, 19690332, 20068231 and 23 more]; CCND3 [PMID 15252116, 15326477, 16331257, 22115753, 22617229, 22885699 and 2 more]; CDC25B [PMID 11333986, 15629715, 16861915, 19690332, 21558810, 21712546 and 10 more]; E2F1 [PMID 10428966, 17050006, 18794805, 20447425, 20616879, 27903963 and 2 more]; EEF2K [PMID 12171600, 14709557, 15024086, 25670349]; EGFR [PMID 18669648, 18691976, 19531499, 21080693, 21712546, 22617229 and 5 more]; EP300 [PMID 22424773, 22465714, 23749302, 24719451, 25159151, 27251275 and 1 more]; EWSR1 [PMID 19076070, 33293370]; GYS1 [PMID 14680475, 17167773, 17698598, 18669648, 18691976, 19339242 and 30 more]; HNF4A [PMID 16351573, 17317687, 21708125, 23836654, 24670416, 28196117]; HSF1 [PMID 8940068, 9535852, 12646186, 12665592, 12917326, 15302935 and 95 more]; KAT5 [PMID 21712546, 23685072, 23749302, 24719451, 25159151, 25544752 and 1 more]; MAPKAPK5 [PMID 9628874, 17254968, 18669648, 19690332, 20734105, 21983960 and 6 more]; NLRP1 [PMID 36315050]; NR3C1 [PMID 12351702, 15817653, 17185395, 17440046, 18669648, 19812390 and 17 more]; PRKCE [PMID 18604201, 18691976, 25159151, 34143863]; RPTOR [PMID 15302935, 16964243, 18187866, 18452278, 18491316, 18669648 and 63 more]; SNX27 [PMID 19664994, 20363803, 20393185, 22617229, 23186163, 23312004 and 8 more]; SOD2 [PMID 23243068, 25578653, 27930699]; SREBF1 [PMID 16825193, 19126544, 22384276, 25159151, 26759235].